Automatic matches of the figure's words to Homo sapiens gene names (unchecked): CIB1, TRAF2, HDAC1, HDAC2, TRADD

Caption: A model of the role of sphingosine kinase localization on substrate utilization and delivery of S1P to specific sites for secretion or loading of intracellular effectors. During agonist stimulation SK1 is phosphorylated by ERK1/2, or a related kinase, resulting in translocation to the plasma membrane (PM). This translocation is mediated by the CIB1 protein and binding to acidic phospholipids. Translocation to the PM enhances secretion of S1P, and ultimately S1P binds to a member of the S1P receptor (S1PR) family. Additionally, SK1 binds in part to TRAF2 and this may load S1P onto TRAF2 to activate the ubiquitin ligase activity of TRAF2. Similarly, the nuclear localization of SK2 is essential for its binding to histones, which may optimize the loading of S1P onto histone deacetylases-1 or -2 (HDAC1/2) and the subsequent inhibition of histone deacetylase activity. Membrane binding of SK1 may specify whether the lipid substrate is sphingosine (Sph) (plasma membrane) or dihydrosphingosine (DH-Sph)(endoplasmic reticulum, ER). Localization of SK1 at the ER diverts dihydrosphingosine from the ceramide biosynthetic pathway. (Note: A color version of this figure is available online).
Paper: The Compartmentalization and Translocation of the Sphingosine Kinases: Mechanisms and Functions in Cell Signaling and Sphingolipid Metabolism. Deanna Siow, et al. Crit Rev Biochem Mol Biol. ;46(5):365-375. PMC3183286, Figure 2
Pathway figure: The role of sphingosine kinase localization on substrate utilization and delivery of S1P to specific sites for secretion or loading of intracellular effectors
